Dtx1 (MGI:MGI:1352744)
GO-CAM causal activity model. Organism: Mus musculus.

Annotated activities:
- Dtx1 acts causally upstream of or within cellular response to leukemia inhibitory factor [PMID 20439489]
- Dtx1 acts causally upstream of or within negative regulation of T cell differentiation (occurs in bone marrow) [PMID 12794108]
- Dtx1 acts causally upstream of or within Notch signaling pathway [PMID 11226752]
- Dtx1 acts causally upstream of or within glial cell differentiation [PMID 15965470]
- Dtx1 has protein binding; input Notch1 [PMID 11226752]
Other statements:
- Dtx1 (located in nucleus) [PMID 11564735]